# Beta-1 adrenergic receptor  ADRB1 (Beta-1 adrenergic receptor, ADRB1, UniProt P08588)

Organism: Homo sapiens

## Reactions it takes part in
Beta-1 adrenergic receptor  ADRB1 => Adenylate cyclase type 1  ADCY1
Propranolol => Beta-1 adrenergic receptor  ADRB1

## Function
Beta-adrenergic receptors mediate the catecholamine- induced activation of adenylate cyclase through the action of G proteins. This receptor binds epinephrine and norepinephrine with approximately equal affinity